A compound

[Properties]
Formula: C21H34O2
Exact mass: 318.2559
Mol weight: 318.49

[Reactions]
this compound + NAD+ <=> 5beta-Pregnane-3,20-dione + NADH + H+ (R04845, EC 1.1.1.50)
this compound + NADP+ <=> 5beta-Pregnane-3,20-dione + NADPH + H+ (R04846, EC 1.1.1.50)
Pregnanediol + NAD+ <=> this compound + NADH + H+ (R04847, EC 1.1.1.53)

[Pathways]
Steroid hormone biosynthesis (map00140)
Metabolic pathways (map01100)

[Classification]
Lipids > ST  Sterol lipids > ST02 Steroids > ST0203 C21 steroids (gluco/mineralocorticoids, progestogins) and derivatives

The compound described above: Pregnanolone
KEGG compound C05480
Also called: 3alpha-Hydroxy-5beta-pregnan-20-one

[Cross-references]
CAS: 128-20-1
PubChem: 7840
ChEBI: 1712
LIPIDMAPS: LMST02030175
PDB-CCD: P9N[PDBj]
J-GLOBAL: J6.567F
